MNXR148037: ADP:alpha-D-aldose-1-phosphate adenylyltransferase

Reaction: ADP + alpha-D-Aldose 1-phosphate = ADP-aldose + phosphate
Not balanced or not checked.
Compounds:
- ADP (MNXM40333; chebi:456216), C10H12N5O10P2, charge -3, SMILES NC1=NC=NC2=C1N=CN2[C@@H]1O[C@H](COP(=O)([O-])OP(=O)([O-])[O-])[C@@H](O)[C@H]1O
- alpha-D-Aldose 1-phosphate (MNXM733629; keggC:C00991)
- ADP-aldose (MNXM726383; keggC:C01547)
- phosphate (MNXM9; chebi:43474), HO4P, charge -2, SMILES [H]OP(=O)([O-])[O-]
EC numbers: 2.7.7.36 (aldose-1-phosphate adenylyltransferase)

The same reaction in each source database:
- KEGG R03142 (ADP:alpha-D-aldose-1-phosphate adenylyltransferase): ADP + alpha-D-Aldose 1-phosphate <=> Orthophosphate + ADP-aldose
